# Chaperone
Organism: Homo sapiens
Source: UniProt keyword, keyword

Members (226):
- ABCE1, AFG2A, AHSA1, AHSA2P, AHSP, ALYREF, ANKRD13C, ANP32B, ANP32E, ASF1A, ASF1B, ATOX1, ATPAF2, BAG1, BAG2, BAG3, BAG4, BAG5, BAG6, BBS10, BCS1L, BTF3, C1GALT1C1, CALR, CALR3, CANX, CCDC47, CCS, CCT2, CCT3, CCT4, CCT5, CCT6A, CCT6B, CCT7, CCT8, CCT8L1P, CCT8L2, CD74, CDC123, CDC37, CDC37L1, CHAF1A, CHAF1B, CHORDC1, CLGN, CLPX, CLU, CNPY3, COTL1
- COX17, CRYAA, CRYAB, CYBC1, DAXX, DNAJA1, DNAJA2, DNAJA3, DNAJA4, DNAJB1, DNAJB11, DNAJB12, DNAJB13, DNAJB14, DNAJB2, DNAJB3, DNAJB4, DNAJB5, DNAJB6, DNAJB7, DNAJB8, DNAJB9, DNAJC1, DNAJC11, DNAJC12, DNAJC13, DNAJC14, DNAJC15, DNAJC17, DNAJC18, DNAJC19, DNAJC2, DNAJC21, DNAJC22, DNAJC25, DNAJC28, DNAJC3, DNAJC30, DNAJC4, DNAJC5, DNAJC5B, DNAJC5G, DNAJC6, DNAJC7, DNAJC8, DNAJC9, DNLZ, ERP44, FKBP4, FKBP5
- GRPEL1, GRPEL2, HIRIP3, HJURP, HSCB, HSP90AA1, HSP90AA2P, HSP90AA4P, HSP90AA5P, HSP90AB1, HSP90AB2P, HSP90AB3P, HSP90AB4P, HSP90B1, HSP90B2P, HSPA14, HSPA1A, HSPA1B, HSPA2, HSPA4L, HSPA5, HSPA8, HSPA9, HSPB1, HSPB6, HSPB7, HSPB8, HSPD1, HSPE1, HYOU1, IGBP1, IPO9, LMF1, LYRM7, MDN1, MESD, MKKS, MMAA, MRPL18, NACA, NAP1L4, NDUFAF1, NDUFAF2, NOPCHAP1, NPLOC4, NPM1, NPM2, NPM3, P4HB, PARK7
- PDCL, PDCL3, PDIA2, PDIA6, PDILT, PDRG1, PFDN1, PFDN2, PFDN4, PFDN5, PFDN6, POMP, PPID, PPIH, PSMD10, PSMD5, PSMD9, PSMG1, PSMG2, PSMG3, PSMG4, PTGES3, RBBP4, RBBP7, RCN3, RIC3, RIC8A, RIC8B, RSAD1, SACS, SCG5, SCO1, SCO2, SDHAF1, SDHAF2, SDHAF3, SDHAF4, SEC61A1, SEC63, SERPINH1, SET, SGTA, SGTB, ST13, SUPT6H, TBCA, TBCB, TBCC, TBCD, TBCE
- TCP1, TIMM10, TIMM13, TIMM8A, TIMM8B, TIMM9, TIMMDC1, TMEM126B, TMEM35A, TOMM34, TOR1A, TOR1B, TRAP1, TSACC, TSC1, UNC45A, UNC45B, UXT, VBP1, WDR83OS, WRAP53, ZNG1A, ZNG1B, ZNG1C, ZNG1E, ZNG1F